MNXR114250: 3-{[(2E)-4-amino-4-oxobut-2-enoyl]amino}-L-alanine:L-valine ligase (ADP-forming)

Reaction: N(3)-fumaramoyl-(S)-2,3-diaminopropanoate + L-valine + ATP = dapdiamide A + H(+) + ADP + phosphate
Mass and charge balanced.
Compounds:
- N(3)-fumaramoyl-(S)-2,3-diaminopropanoate (MNXM145671; chebi:84331), C7H11N3O4, charge 0, SMILES NC(=O)/C=C/C(=O)NC[C@H]([NH3+])C(=O)[O-]
- L-valine (MNXM199; chebi:57762), C5H11NO2, charge 0, SMILES CC(C)[C@H]([NH3+])C(=O)[O-]
- ATP (MNXM3; chebi:30616), C10H12N5O13P3, charge -4, SMILES NC1=NC=NC2=C1N=CN2[C@@H]1O[C@H](COP(=O)([O-])OP(=O)([O-])OP(=O)([O-])[O-])[C@@H](O)[C@H]1O
- dapdiamide A (MNXM146540; chebi:84320), C12H20N4O5, charge 0, SMILES CC(C)[C@H](NC(=O)[C@@H]([NH3+])CNC(=O)/C=C/C(N)=O)C(=O)[O-]
- H(+) (MNXM1; mnx:PROTON), H, charge 1, SMILES [H+]
- ADP (MNXM40333; chebi:456216), C10H12N5O10P2, charge -3, SMILES NC1=NC=NC2=C1N=CN2[C@@H]1O[C@H](COP(=O)([O-])OP(=O)([O-])[O-])[C@@H](O)[C@H]1O
- phosphate (MNXM9; chebi:43474), HO4P, charge -2, SMILES [H]OP(=O)([O-])[O-]
EC numbers: 6.3.2.47 (dapdiamide synthase)

The same reaction in each source database:
- KEGG R10942 (3-{[(2E)-4-amino-4-oxobut-2-enoyl]amino}-L-alanine:L-valine ligase (ADP-forming)): ATP + 3-{[(2E)-4-Amino-4-oxobut-2-enoyl]amino}-L-alanine + L-Valine <=> ADP + Orthophosphate + Dapdiamide A
- MetaCyc RXN-16291: N-3-fumaramoyl-L-2,3-diaminopropanoate + L-valine + ATP => dapdiamide A + ADP + phosphate + H+
- Rhea 44344: N(3)-fumaramoyl-(S)-2,3-diaminopropanoate + L-valine + ATP = dapdiamide A + ADP + phosphate + H(+)
- ModelSEED rxn45377: ATP + L-Valine + 3-{[(2E)-4-amino-4-oxobut-2-enoyl]amino}-L-alanine = ADP + Phosphate + H+ + N-[(2S)-3-{[(2E)-4-amino-4-oxobut-2-enoyl]amino}-2-methylpropanoyl]-L-valine
